Crown root emergence

Organism: Oryza sativa
Source: Plant Reactome R-OSA-9675451

References, PMID: 26307379, 20978084

Parent pathway: Crown root development

Steps (the source gives no order):

(1) Expression of RR2
Outputs: RR2
Compartment: nucleoplasm
Inhibitors (-): WOX11:ERF3
During crown root elongation, WOX11 expression was turned on. WOX11-ERF3 interaction either enhances WOX11-mediated repression or inhibits ERF3-mediated activation of RR2, leading to cytokinin signaling activation and thereby promoting crown root growth (Zhao et al., 2015).
Where:
  WOX11:ERF3 = complex of ERF3 (Os01g0797600), WOX11
References, PMID: 26307379

(2) Activation of cell cycle genes
Reaction: Cell cycle genes => Activated cell cycle genes
Compartment: nucleoplasm
Activators (+): CAND1 | IAA
OsCAND1 is involved in auxin signaling to maintain the G2/M cell cycle transition in crown root meristem and the emergence of crown root in rice.
Where:
  IAA = indole-3-acetic acid

(3) Expression of cytokinin response genes
Reaction: cytokinin => Cytokinin response gene transcripts
Compartment: nucleoplasm
References, PMID: 21481033, 26307379

Members (4): Os01g0797600, Q0D3I7, Q6H4V4, Q6YVX7